chloromuconate cycloisomerase
KEGG reaction R09221

[Equation]
3,5-Dichloro-2-methylmuconate <=> 2-Chloro-5-methyl-cis-dienelactone + Hydrochloric acid

[Compounds]
* Hydrochloric acid (C01327, HCl)
* 3,5-Dichloro-2-methylmuconate (C18303, C7H6Cl2O4)
* 2-Chloro-5-methyl-cis-dienelactone (C18304, C7H5ClO4)

[Substrate-product pairs]
* 3,5-Dichloro-2-methylmuconate / 2-Chloro-5-methyl-cis-dienelactone (RC01687)

[Pathways]
* Toluene degradation (map00623)
* Microbial metabolism in diverse environments (map01120)

[Enzymes]
* chloromuconate cycloisomerase (EC 5.5.1.7)

[Orthologs]
* chloromuconate cycloisomerase (K01860)
